Organism: Mus musculus
Source: miRTarBase
Content: experimentally tested microRNA to target interactions; genes are those of the organism named

Weak evidence from HITS-CLIP聽, PMID 24038734 (1):
Map1b

microRNA: hsa-miR-3184-5p
